Curated chemical-gene interactions, Comparative Toxicogenomics Database (part 1 of 8)
Organism: Homo sapiens

The compound results in decreased expression of mRNA:
- A2ML1, ABCA10, ABCG4, ABHD10, ABI3BP, ABL2, ABRACL, ACE, ACOT9, ACOX1, PXYLP1, ACR, ACSL3, ACVR1, ACYP2, ADAMTSL5, COQ8A, ADGRD1, ADK, AGBL2, AGER, AGK, AGO2, AGPAT2, AIPL1, AKAP6, AKIRIN2, AKNA, AKR1C2, ALG5, ALG8, AMACR, AMT, ANKRD20A3P, ANO9, AP2B1, AP3B2, APIP, APOBEC3C, ARAP2, ARHGAP18, ARHGAP30, ARHGAP33, ARHGAP6, ARHGEF4, ARL10, ARL5C, ARL8B, ARMC8, ARPIN-AP3S2, ARPP21, ARRB2, ASCC1, ASS1, ASTE1, INTS13, ATAD1, ATF3, ATF7IP, ATG16L2, ATM, ATP10A, ATP13A3, ATP13A4, ATP2A1, ATP8B4, ATP9B, ATXN7L1, AVPI1, B4GALT3, BBC3, BBS4, BCAS4, BCL2L11, BEX2, BEX4, BFSP1, BIRC7, BLK, BLOC1S2, BLOC1S6, BMAL2, BRAP, BZW1, C10orf53, C1GALT1, C1orf115, C1orf198, CACNA1A, CACNA2D1, CACUL1, CAMK2B, CAMK2D, CAMTA2, CAPN3, CASK, CASKIN2, CASP1, CASP10, CASP4, CAST, CATSPER1, CCDC117, CCDC144A, CCDC186, CCDC61, CCDC88A, CCNC, CCNY, CD164, CD37, CD55, CDA, CDH8, CDIN1, CDKN1A, CDON, CDYL2, CEACAM1, CELSR2, CEP135, CEP290, CEP44, CEPT1, CFAP46, CFAP68, CHD1, CHL1, CHMP2B, CHP2, CITED2, CKAP5, CLCN5, CLDN25, CLDN6, CLEC5A, CLMP, CLN6, CLU, CLXN, CMBL, CMTM6, CMTR1, CNKSR1, CNNM1, CNOT4, COBL, COG4, COL4A5, COQ10B (PMID 33359661)
- COX7A2L, CPA5, CPLX2, CRBN, CREBL2, CREBRF, CRIM1, CRLS1, CRP, CSF2, CSKMT, CSNK1G1, CST3, CSTF2, CTHRC1, CTSD, CTSF, CTSK, CXCL1, CXCL5, CYB561, CYBA, CYP27A1, CYP3A5, CYP51A1, CYYR1, DAD1, DCAF17, DCLRE1C, DCN, DCTN6, DDX50, DENND3, DENND4A, DENND5B, DENR, DEPDC7, DGKA, DGKD, DGUOK, DNAH9, DNAI1, DNAJC3, DNTTIP2, DOK6, DPH3, DPH6, DPP4, DPYS, DRAM1, DTD1, DTNA, DUSP14, DUSP29, DUSP4, DYNC1I2, DYRK1B, EEA1, EEPD1, EGF, EGLN3, EIF4EBP2, ELF3, ELMOD2, EMB, EMP1, ENGASE, ENPP1, EPC2, EPHA2, EPHA4, ERCC4, ESYT1, ETAA1, EVA1C, FAM107B, FAM117A, SIRAL1, FHIP1A, FAM178B, GASK1B, FAM199X, WASHC2C, SHLD2, FAM76B, SACK1A, FAM86C1P, FAXC, FBXW2, FBXW8, FES, FGFR1OP2, FGFR4, FIBCD1, FNBP1L, FNDC3A, FOCAD, CEP20, FOXL2, FOXL2NB, FOXRED2, FST, GABRE, GARIN1B, GATA6, GATM, CASTOR1, GCH1, GDPD5, GFER, GFM1, GFPT1, GINS4, GLCCI1, GLCE, GMDS, GNG4, GOSR1, GOSR2, GPBP1, GPD2, GPHN, ADGRA3, GPR156, GPRC5A, GPSM3, GPX3, TAMALIN, GREB1, GRIK3, GRIN1, GTF2A2, GTF2H3, GTF2IRD2B, GXYLT1, GYG1, H3C11, H3-3A, HACD2, HADH, HEATR5A, HEBP2, HECA, HES1, HES6, HIF1A, HIKESHI, HK3, HLA-DPA1, HLA-E (PMID 33359661)
- HLTF, HMGCR, HNF1A, HNMT, HOXC10, HOXD3, HS1BP3, HSD17B6, HSD17B7, HSDL2, HTR4, HVCN1, ICAM2, IDE, IDUA, IFI27, IFI44L, IFNLR1, IFT25, IGF2BP3, IHO1, IKBKB, IL1R1, IL6, IL7R, IMPA1, ING3, INIP, INPP1, INPP4B, INTU, IRAK4, IRF8, IRX4, ITGA9, ITGAL, ITGAV, ITGB4, ITK, JMY, KAT7, KCNK4, KDM6A, KHDRBS3, KIDINS220, KISS1, KLF11, KLF3, KLF5, KLHDC10, KLHL28, KMT2E, LAMTOR2, LAT, LCOR, LDAF1, LGALS3, LINC00940, LITAF, LMAN1L, LPCAT1, LRRN4CL, LRTM2, LSMEM1, LY6G5C, LY9, LYPLAL1, LYST, CFAP91, MAG, MAN1B1, MAN2A2, MANEAL, MAP2K4, MBP, MCCC2, MCPH1, MCTP1, MCTP2, SAXO6, MED14, MED19, MED23, METTL6, MIER1, MINDY3, MIR9-1HG, MLLT10, MMP3, MOAP1, MOCS3, MOG, MON1A, MORC4, MOSMO, MPP2, MPST, MRPL30, MRPS35, MSI2, MSL2, MSMO1, MSRA, MSRB2, MTARC2, MTERF2, MTHFSD, MTMR1, MTMR11, MTPAP, MTX1, MX1, MYCL, MYEF2, MYH11, MYO7B, N4BP2L2, NABP1, NAGLU, NAMPT, NBR1, NCKAP1L, NCOA1, NCR3LG1, NINJ1, NKX2-5, NLRP2, NMD3, NME2, NNT, NOSTRIN, NOTCH1, NOVA1, NPHP1, NPY1R, NR2F1, NR3C1, NRXN3, NSDHL, NSF, NT5DC3, NTAQ1, NUCB2, NUDT16L1, NUP160, NYAP1, OAS1, OBSCN, OCIAD1, OCLN (PMID 33359661)
- ODF2L, OLFML2A, OOEP, OPA1, ORAI1, OSBPL9, OSTC, OTUD1, OXR1, PABIR2, PALM, PANK3, PAOX, PAPOLG, PAQR6, PAX2, PAX5, PCED1A, PCYOX1L, PDCD4, PDE6B, PDE8A, PDE9A, PDZRN3, PEG10, PEMT, PEX11B, PHYHIP, PI4K2B, PIGC, PIGO, PIK3R1, PIK3R5, PIM2, PLB1, PLCB2, PLD1, PLEKHA3, PLEKHH2, PLIN1, PLPP4, PLS1, PLS3, PLSCR1, PMP22, PNLIPRP1, PNPLA6, POLR1B, POLR2B, POLR2G, POP5, POT1, POU2AF1, PPIP5K1, PPL, PPM1D, PPM1L, PPP1R1A, PPP1R3B, PPP1R3C, PPP2R1B, PRKCD, PRKCZ, PRKX, PROB1, PROC, PROM2, PRRT1, PRRT4, PRSS1, PRSS16, PSG11, PSMB3, PSMD5, PSORS1C1, PSTPIP1, PTBP2, PTEN, PTGFRN, PYGL, QPCT, RAB22A, RAB26, RAB27B, RAB37, RAB29, RAB8B, RABGGTA, RABGGTB, RAD17, RANBP2, RAPGEFL1, RASA1, RBFOX3, RBM4, RBM45, RBM47, RBMX, RBMX2, RCN2, REPS2, RER1, RFX7, RGS2, RIC3, RIF1, RMP24, RN7SKP228, RN7SKP31, RN7SKP66, RN7SL14P, RN7SL165P, RN7SL316P, RN7SL403P, RN7SL466P, RN7SL549P, RN7SL568P, RN7SL569P, RN7SL63P, RN7SL845P, RN7SL868P, RNASET2, RNF103, RNF139, RNF167, RNF182, RNF183, OBI1, RNY3P5, ROBO1, ROCK1, RPL23, RPN2, RPS26, RPS27L, RRAGC, RRM2B, RTL10, RWDD1, SALL4, SATB1, SBK3, SC5D, SCAF8, SCAMP1, SCARNA10, SCPEP1, SCRN3, SCYL2, SEC11A (PMID 33359661)
- SEMA3D, SENP8, SHD, SIRPB1, SIRT1, SIX2, SLBP, SLC12A6, SLC13A5, SLC14A1, SLC18A3, SLC22A8, SLC25A13, SLC25A16, SLC25A38, SLC2A14, SLC2A8, SLC2A9, SLC30A6, SLC34A1, SLC35A4, SLC38A6, SLC52A3, SLC71A1, SLIT2, SLITRK4, SMC3, SMIM20, SMIM26, SMIM30, SNHG10, SNHG7, SNORA50C, SNORC, SNRNP40, SNRPF, SNRPG, SNTG1, SORBS2, SOX21, SPATA7, SPPL3, SPTLC2, SRPRB, SRPX, SSBP2, SSR1, ST18, STAM2, STC1, STON1-GTF2A1L, SUSD5, SUSD6, SUZ12, SVEP1, SYAP1, SYNJ1, SYNPO2L, SYPL1, TBXT, TACSTD2, TAFA2, TANK, TBC1D5, TBR1, TCF7, TCTN1, TEKT3, TESK1, TFAM, TFAP2A, TFPI2, TGFBR1, THRB, TIGAR, TIMM10, TKFC, TM7SF3, TMBIM6, TMCO4, TMCO6, TMEM119, TLCD5, TMEM245, PGAP4, TMEM39A, TMEM68, TMEM97, TMPRSS2, TMUB2, TMX1, TMX3, TP53I3, TPP2, TPST2, TRA2A, TRAPPC4, TRIM38, TRIM65, TRPM8, TRUB1, TRUB2, TSHZ1, TTC27, TTLL5, TTLL7, TULP3, POLR1F, TYMP, TYW5, UBA6, UBE2A, UBR3, UBXN2B, ULK2, USP46, USP5, USP53, USP7, USP9X, UVSSA, VAMP2, VCAM1, VKORC1L1, VMA12, VPS26A, VWA1, WDR12, WDR41, WDR48, WFDC10A, WWP1, XLOC_009911, XPA, YIPF6, ZBTB34, ZC3H12C, TUT7, ZFAND3, ZFHX3, ZFPM2, ZFYVE9, ZMAT3, ZMYM1, ZMYND10, ZNF106, ZNF18, ZNF2, ZNF202, ZNF217 (PMID 33359661)
- ZNF227, ZNF230, ZNF281, ZNF320, ZNF431, ZNF436-AS1, ZNF559, ZNF562, ZNF573, ZNF579, ZNF619, ZNF621, ZNF644, ZNF683, ZNF721, ZNF770, ZNF79, ZNF84, ZRANB1, ZRANB2, ZSCAN29, ZSCAN5A (PMID 33359661)
- ABCA12, ABCD3, ACBD7, ACKR3, ACSS3, ADAM2, ADAM22, ADGRB2, ADISSP, ADORA1, ADORA2B, AFG2A, ALG10B, ALKBH2, ANLN, ANP32E, ANTXR1, APOBEC3B, ARHGAP11A, ARHGAP11B, ARHGAP19, ARHGEF39, ARL6IP6, ARRDC3, ASF1B, ASNSD1, ASPH, ASPM, ATAD5, ATP1B1, ATP23, ATXN7L2, AUNIP, AURKA, AURKB, BARD1, BAX, BCHE, BCL2, BCL2L12, BDKRB1, BIRC5, BLM, BRCA1, BRCA2, BRIP1, BRIX1, BTG2, BUB1, BUB1B, C18orf54, C21orf58, C4orf46, C5orf34, C9orf40, CAVIN1, CBLN2, CBX2, CCDC138, CCDC14, CCDC15, CCDC18, CCDC34, CCNA2, CCNB1, CCNB2, CCNE2, CCNF, CCP110, CCSAP, CD274, CDC20, CDC25B, CDC25C, CDC45, CDC6, CDCA2, CDCA3, CDCA4, CDCA5, CDCA7, CDCA7L, CDCA8, CDK1, CDK2, CDKN2C, CDKN2D, CDKN3, CDT1, CEBPD, CEL, CENPA, CENPE, CENPF, CENPH, CENPI, CENPK, CENPL, CENPM, CENPO, CENPQ, CENPU, CENPW, CEP128, CEP152, CEP55, CEP57L1, CEP63, CEP72, CEP78, CHAC2, CHAF1A, CHAF1B, CHEK2, CHTF18, CIP2A, CIT, CKAP2, CKAP2L, CKLF, CKS1B, CKS2, CLCN1, CLEC3B, CLMN, CLSPN, CMSS1, CNIH2, COLEC12, COPRS, COQ3, CPAP, CPEB2, CSE1L, CSRNP1, CTSV, CTU2, DAPK1, DBF4, DBF4B, DDB2, DDIAS, DDX11, DDX39A, DEK, DEPDC1, DEPDC1B, DFFB, DGKH, DIAPH3 (PMID 21592394)
- DLGAP5, DMBX1, DMGDH, DNA2, DNAJC9, DNMT1, DNMT3B, DONSON, DPF1, DRC11, DSC1, DSC2, DSCC1, DSEL, DTL, DTYMK, DUSP7, DUT, DYNC2I2, E2F1, E2F2, E2F7, E2F8, ECT2, EFL1, EFNB2, EME1, ERCC6L, ESCO2, ESPL1, EVC, EXO1, EXO5, EXOSC2, EXOSC8, EXOSC9, EZH2, FAM111B, FAM131B, FAM156A, FAM216A, RUMY4, FAM81A, SACK1D, FANCA, FANCB, FANCC, FANCD2, FANCE, FANCG, FANCI, FAR2, FBXO4, FBXO5, FEN1, FGFR2, FGL1, FIGNL1, FIRRM, FOS, FOXM1, FOXO4, FREM1, FRMPD2, FUS, FUT3, G2E3, GAL, GART, GAS2L3, GASK1B, GEMIN2, GEMIN4, GEN1, GGH, GINS1, GINS2, GINS3, GLA, GMNN, GPC6, GPLD1, GPR19, GPSM2, GRK5, GSTM2, GTSE1, H1-5, H2AX, H2BC17, H3C1, H4C3, HASPIN, HAUS4, HAUS5, HAUS6, HAUS7, HAUS8, HECW2, HELLS, HEPACAM, HEPN1, HIRIP3, HJURP, HLF, HMGB1, HMGB2, HMMR, HNRNPA1, HOXA5, HPRT1, HROB, HSD3B1, HTR2C, HTRA2, IGFBP1, IGSF9, IL17RB, INCENP, IQGAP3, ITPR1, KCND2, KCNK5, KCNN2, KDM2B, KIF11, KIF14, KIF15, KIF18A, KIF18B, KIF1B, KIF20A, KIF20B, KIF23, KIF24, KIF2C, KIF4A, KIF7, KIFC1, KNL1, KNSTRN, KNTC1, KPNA2, LBR, LCORL, LFNG, LHX4, LIG1, LIN7A, LIN9 (PMID 21592394)
- LMNB1, LPAL2, LRFN2, LRR1, LRRC45, LRRN1, LUZP2, LYAR, MAD2L1, MAP3K20, MAST4, MCM10, MCM2, MCM3, MCM4, MCM5, MCM6, MCM7, MCM8, MCMBP, MDC1, MELK, METTL8, MEX3A, MGME1, MIR17, MIR20A, MIR20B, MIR600HG, MIS18A, MIS18BP1, MKI67, MKLN1, MKS1, MMP16, MMS22L, MND1, MNS1, MPRIP, MSH5, MT1X, MTBP, MTFR2, MTURN, MXD3, MYB, MYBL2, MYC, MYNN, MYO19, MZT1, NAP1L5, NASP, NAV3, NCAPD2, NCAPG, NCAPG2, NCAPH, NDC80, NDE1, NEIL3, NEK2, NEMP1, NETO1, NIF3L1, NMU, NOP58, NOPCHAP1, NPM1, NR2C2AP, NRM, NSD2, NUDT1, NUF2, NUP107, NUP155, NUP35, NUP37, NUP54, NUP62CL, NUSAP1, OAS3, ODAM, OIP5, ORC1, ORC6, OSR2, PARP2, PARPBP, PAX1, PBK, PCLAF, PCNA, PCSK6, PDK3, PDSS1, PFAS, PHF19, PHTF2, PIDD1, PIF1, PIGW, PIMREG, PKMYT1, PKNOX2, PKP2, PKP4, PLAC1, PLAUR, PLCH1, PLK1, PLK4, PMCH, POC1A, PODXL, POLA2, POLD1, POLE2, POLQ, POLR3G, POU2AF3, PPIH, PPP1R14C, PPP2R3B, PRC1, PRIM1, PRIMA1, PRIMPOL, PRKD1, PRPF38A, PRR11, PRR16, PRR3, PSMC3IP, PSRC1, PTTG1, PTTG2, RAB23, RACGAP1, RAD18, RAD51, RAD51AP1, RAD51C, RAD54L, RAI14, RAMP1, RASL11A, RASL11B, RBBP8, RBL1 (PMID 21592394)
- RBMXL1, RCCD1, RDM1, RECQL4, RFC2, RFC3, RFC4, RFLNB, RFWD3, RGMB, RGS11, RGS17, RGS3, RLN1, RLN2, RMI1, RMI2, RNASEH2A, RNASEH2B, RNF138, RNLS, RPA2, RPIA, RPL10P8, RPS19, RRM2, RTKN2, RTTN, SAMD13, SASS6, SCARA3, SCLT1, SCML2, SCUBE2, SERPINI1, SESN1, SGO1, SGO2, SH2D4A, SHCBP1, SI, SIVA1, SKA1, SKA2, SKA3, SKP2, SLC16A14, SLC18B1, SLC25A19, SLC29A1, SLC43A1, SLC44A1, SLC7A2, SLITRK3, SMAGP, SMC2, SMC4, SNHG12, SP4, SPAG5, SPC24, SPC25, SPDL1, SPIN4, SSX2, SSX4, ST7, STIL, STMN1, SULF2, SUV39H1, SUV39H2, TACC3, TANC1, TBX15, TCF19, TCOF1, TEAD4, TEDC2, TERT, TEX30, TFAP4, TGM3, TGM4, THOC1, TICRR, TIMM21, TK1, TM4SF1, TMEM107, TMEM201, TMEM37, TMPO, TMPRSS11E, TMSB15A, TMT1A, TONSL, TOP2A, TOPBP1, TOX3, TPX2, TRAIP, TREX1, TRIM59, TRIP13, TROAP, TRPV6, TTK, TUB, TYMS, TYMSOS, UBE2C, UBE2T, UBE3D, UBR7, UCK2, UGT2B15, UGT2B17, UHRF1, UNG, URB2, USP1, VPS13A, VRK1, WDHD1, WDR62, WDR76, WRAP53, WSB1, XRCC2, XRCC3, ZGRF1, ZNF165, ZNF324B, ZNF367, ZNF530, ZNF551, ZNF695, ZNF718, ZWILCH, ZWINT (PMID 21592394)
- AR, ESR1 (PMID 33728745)
- CCL2, CXCR6 (PMID 34719554)
- CYP11A1, TGFB1I1 (PMID 21880219)
- CYP17A1 (PMID 15625562)
- HOXA10 (PMID 16632680)
- IGFBP3 (PMID 16368782)
- PPARG (PMID 21632903)

The compound results in increased expression of mRNA:
- ABCC1, ABHD16B, ABHD3, ABL1, ABTB1, ACBD4, ACOT11, ACOX2, ACOX3, ACSL3, ACTA1, ACTA2, ACTG2, AFF3, AGR2, AHNAK, AKAP12, AKR1C1, ALDH1A3, ALDH4A1, ALOX15B, ALPK2, ALPK3, ALS2CL, AMACR, ANGPT2, ANK1, ANKH, ANKRD22, ANKRD37, ANO10, ANXA2, ANXA3, APH1B, APOF, APOL1, APPBP2, ARAP2, ARG1, ARHGEF18, ARHGEF37, ARMC7, ARPC1B, ARSA, ASRGL1, ATF3, ATOSB, ATP1A2, ATP2B1, ATP8A1, B3GALT4, B3GNT2, BCAP29, BCAS1, BCL10, BICDL1, BIRC3, BMPR1B, C1orf21, CAB39L, CACNG4, CADPS2, CAMK1D, CAPN12, CAPN2, CARD6, CARMIL1, CASTOR1, CBLL1, CCDC24, CCDC85A, CCL8, CD14, CD24, CD59, CD68, CD7, CD82, CDC42EP3, CDKN2B, CDRT4, CEP350, CFAP69, CHPF, CHRM3, CHRNA2, CHRNE, CLDN12, CLDN8, CLIP4, CNN2, COX7B2, CPEB3, CREB3, CREB3L1, CRYAB, CSF1, CSGALNACT1, CTNNA2, CXADR, CXCL11, CXCL8, CXCR4, CYB561D1, CYB561D2, CYP11A1, CYP24A1, CYP2A6, CYP2A7, CYP2S1, CYP2U1, CYP3A5, CYSTM1, DAPK2, DENND1C, DEPP1, DGKA, DHRS2, DHRS3, DIS3L2, DISP1, DNAJB14, DNAJB3P, DNAJC3, DND1, DOCK8, DOK4, DUOX1, DUSP1, DUSP5, DUX4L17, DUX4L9, DYSF, EDN1, EGF, EGFR, EGLN2, EGR1, ELF1, ELF3, ELMO2, EMP1, ENTPD8, ENTREP1, EPB41L3, EPHA1, EPHB6, EPS8L1, ERO1A, ERRFI1 (PMID 21592394)
- EVA1B, F5, FADS1, FAM110C, SACK1E, FBLIM1, FBXL9P, FGD4, FHL2, FKBP1B, FKBP5, FMO4, FMO5, FOXC1, FOXD4, FOXD4L3, FPR1, FXYD3, FZD5, G6PD, GADD45B, GADD45G, GALNT18, GBP1, GBP2, GBP3, GDPD3, GGTLC1, GGTLC2, GJB2, GLIPR2, GLUD1, GLUD2, GNMT, GPR137B, GPR143, GPR153, GPR37L1, GPX2, GSN, GSTM1, H2AC16, H2BC5, H3C4, H4C8, HBEGF, HBP1, HDAC11, HDDC2, HES1, HES2, HHIPL2, HIBCH, HIPK2, HLA-E, HMGCS1, HMOX1, HPGD, HRCT1, HSD11B2, HSD17B11, HSD17B2, HSH2D, HSPB8, IFI35, IGF1R, IKBKE, IL17RA, IL2RG, IL32, IL4R, IL6ST, INSIG1, INSIG2, IRF7, ISG20, ISX, ITGA2, ITGA3, ITGB6, ITPKC, IYD, JMY, KCND3, KCNH2, KCNH6, KCNJ1, KCNMB4, KDELR3, KIAA0513, KLF5, KLK6, KREMEN1, KRT10, KRT16, KRT2, KRT80, LAMB3, LAT2, LEPROT, LGALS9, LGALS9C, LHFPL2, LIFR, LIMS1, LMO2, LRIG1, LRP10, LRRC75B, LRRC8A, LRRK1, LSS, LXN, LY96, MAFF, MALT1, MAP3K10, MAP3K14, MAP7D2, MAPK11, MARCHF11, MATN3, MEGF6, MERTK, MFSD6, MGLL, MICAL1, MICOS10, MINPP1, MIR1181, MIR134, MIR1915, MIR22, MIR22HG, MIR29A, MIR29B, MIR629, MMP12, MOGAT2, MOSMO, MRNIP, MSMO1, MSRB3, MTHFR, MVP, MYBPC1, MYCL, MYL7, MYL9, MYLK (PMID 21592394)
- MYO1D, MYO5B, NAMPT, NAT1, NAT2, NBL1, NLRC5, NLRP5, NMNAT2, NOL4L, NOX1, NPPC, NR4A1, NTNG2, NUCB2, NUDT18, NXF5, OAS1, OCEL1, OLAH, OPHN1, OPTN, ORM1, ORM2, OSBPL1A, OSBPL7, OSGIN1, OTUD7B, OTULINL, PACS1, PACSIN1, PAEP, PAK1IP1, PCDH1, PCDHGA5, PCTP, PDE3A, PDLIM2, PDZK1IP1, PEBP4, PEX13, PFKFB2, PGC, PGM3, PGPEP1, PHF1, PHGR1, PHYKPL, PIAS1, PIK3IP1, PLAAT4, PLCD3, PLD2, PLEKHA6, PLEKHB2, PLEKHG6, PLLP, PLXNA3, PNLIP, POTEB, POTEC, POTEE, POTEG, POTEH, POTEM, PPARA, PPFIBP2, PPIC, PPL, PPP1CB, PPP2R5B, PRODH, PROSER2, PRSS22, PRSS23, PSMB10, PTPN21, PTPRM, PTPRN2, QSOX1, RAB11FIP1, RAB4B, RAI2, RALGAPA2, RAPH1, RASD1, RCAN1, RELB, RFPL1, RIN2, RIN3, RIPK4, RNASEL, RNF103, RNF19A, ROM1, RPS6KA1, RPS6KA3, RRAS, RTN2, RUNX1, S100A10, S100P, SAA1, SAA2, SAMD9, SCN1B, SDCBP2, SDK1, SEC14L1, SEC14L2, SECTM1, SERHL, SERINC2, SERPINA3, SERPINB8, SH3BGRL, MNMIP1, SH3GLB1, SH3TC1, SH3YL1, SHC2, SHISA4, SHROOM2, SIPA1L2, SLA2, SLC10A7, SLC15A2, SLC16A5, SLC17A5, SLC25A20, SLC25A4, SLC26A3, SLC27A1, SLC2A14, SLC2A3, SLC2A4, SLC31A2, SLC39A11, SLC41A1, SLC41A2, SLC44A4, SLC45A2, SLC4A11, SLC66A1, SLC67A1, SLC6A3, SLC9D1, SMIM14, SMOX (PMID 21592394)
- SNAI2, SNAI3, SNAPC1, SNCG, SNX25, SNX33, SOCS2, SOX9, SP140L, SPAG1, SPECC1, SPRING1, SRRM3, ST6GALNAC1, STAP2, STARD4, STAT5A, STEAP4, STK17B, SULT1C2, SYNGR3, SYNPO2L, TBC1D1, TBC1D2, TBC1D8, TBXAS1, TCIM, TG, TGFB2, TGFB3, TGFBR2, TGM2, TIPARP, TJP3, TLCD4, TLR3, TMC4, TMC6, TMCC3, TMEM100, TMEM102, TMEM106B, TMEM121B, TMEM79, TMEM87B, TMPRSS2, TNF, TNFAIP3, TNFRSF12A, TNFSF13, TNFSF15, TOP6BL, TOR1AIP1, TOR1AIP2, TP53INP2, TPBG, TPD52L1, TRANK1, TRIM13, TRIM38, TRIM48, TRIM56, TSKU, TSPAN31, TTC39A, TTC39C, TUBA3C, TUBA3D, TUBB6, TYMP, UBTD1, UGT1A1, VAMP5, VIM, VSTM2L, VWA5A, WBP1L, WDFY2, WIPI1, WNT7B, WNT9A, XKR5, ZFP36, ZNF462, ZYX (PMID 21592394)
- AAGAB, ABCA1, ABCA7, ACACB, ACHE, ADAM19, ADAMTS16, AFG2B, CRYBG2, AJUBA, AMIGO2, AMPH, ANKRD44, AP4M1, APH1A, ARHGAP22, ARHGAP28, ARHGEF17, ARHGEF33, ARID4A, ARL16, ARMH1, ARRDC1, ATG4D, ATL1, ATP10B, ATP6AP1, ATP6V1G2-DDX39B, BAZ2A, BHLHE40, BMAL1, BNIP3, BORCS5, BRICD5, C16orf86, C19orf38, C1orf50, TSLIG2, C6orf136, CAMKK2, CCDC17, CCNDBP1, CD22, CDC42EP1, CDH22, CDR2L, CELF3, CENPK, CENPM, CFP, CLDND2, CNN1, DCBLD1, DCTPP1, DDX19B, DDX25, DEFB132, DGAT1, DGAT2, DHX40, DLEC1, DMTF1, DOCK9, DOHH, DOK1, DOK3, DPYSL4, DTNB, ECH1, ELAPOR1, EMX1, ERBB4, EXO1, EXOC6, FABP6, FANCC, FASTK, FHL3, FPGS, FRMD3, GABRB3, GALNT16, GAS7, GFAP, GK5, GLT8D2, GLYAT, GNAO1, GNPDA2, GNRH2, GOLGA6L4, GPAM, GPD1, GPHA2, GRIA4, GRM7, GSAP, GSTZ1, H4C15, HCN3, HIC1, HMBS, HTATIP2, INPP5J, INTS9, IPO4, IRGC, IRX3, ISCA2, ITSN1, KCNJ15, KCNK7, KLHDC4, KLHL24, KLHL26, KRT9, KRTAP3-2, LAGE3, LARGE1, LCORL, LDB3, LILRA2, LINC02381, LONRF1, LRRC57, LST1, LY6S-AS1, MAD2L2, MAP3K2, MARCKS, MARCKSL1, MATK, MECOM, MED22, MFAP2, MIPEP, MIR155HG, MIR3179-3, MLH3, MMP15, MOB3C, MPP3, MPRIP, MRI1, MRPL1, MT1X, MTO1, MVB12A, MVD, MXRA8 (PMID 33359661)
- NCOR2, NDOR1, NETO1, NEXN, NFIA, NGLY1, NLRP3, NOD2, NOMO3, OPA3, PACSIN3, PBX1, PCDH10, PECR, PIGV, PLAT, PLPP2, PNCK, PNO1, PNPLA4, POPDC2, PPAN, PPP1R37, PRAM1, PRAMEF6, PRKAR2A, PRLR, PTGER4, PYCR1, R3HDM4, RAD51, RANBP17, RDH13, REEP4, RFX1, RGL3, RINL, RN7SL178P, RN7SL189P, RN7SL197P, RN7SL292P, RN7SL477P, RN7SL499P, RN7SL97P, RNF112, RNF115, RNF38, RNLS, RNU11, RNY4, RNY5, RPAP1, RPS6KL1, RWDD2B, S1PR1, SCNN1B, SEC61A2, SEPTIN5, SEPTIN6, SFTPC, SHKBP1, SIRT6, SLC17A9, SLC1A3, SLC20A2, SLC25A29, SLC25A47, SLC6A13, SMAP2, SNHG1, SNHG5, SNHG6, SORCS2, SOX4, SPAG4, SPATA6L, SPI1, STAM, STKLD1, SULF1, SYNGAP1, SYT7, TATDN3, TBC1D28, TEP1, THBS2, TIMM50, TM4SF19, TMEM128, TMEM168, TMEM209, TMEM217, TMEM40, TMOD4, TOP3A, TPM1, TPO, TRAPPC14, TRIM69, TRIQK, TRPM4, TSEN15, TUBD1, TULP1, UBBP4, UBE2V2, UBL4A, UCP3, ULK1, UVRAG, VEGFA, WFDC12, WNT4, WNT7A, WSCD1, ZFP28, ZMIZ1, ZMYM6, ZNF134, ZNF180, ZNF274, ZNF286A, ZNF345, ZNF395, ZNF521, ZNF559-ZNF177, ZNF566, ZNF589, ZNF76, ZNG1C (PMID 33359661)
- ANKRD2, CAMTA1, CMBL, COL3A1, FEZ2, GINS3, IFIT1, NINJ2, PSMD8, SORT1 (PMID 21475673)
- AKT2, CREBBP, GSK3B, UGT2B17, UGT2B7 (PMID 21880219)
- BMPR2, NANOG, POU5F1 (PMID 34719554)
- CALR, EAF2, KLK3 (PMID 20564326)
- CCND1, KLF4, PGR (PMID 33728745)
- CYP19A1, SRD5A1, SRD5A2 (PMID 23523586)
- GYS1, IRS2, SHBG (PMID 21632903)
- AR, KLK2 (PMID 12376534)
- CYP4F8, UGT2B28 (PMID 31393563)
- H6PD, HSD11B1 (PMID 20410225)
- IGF1, IGFBP2 (PMID 16368782)
- BAX (PMID 31152826)
- CPD (PMID 21688280)
- GREB1 (PMID 16496412)
- INSL3 (PMID 19428929)
- RACK1 (PMID 27239218)
- SCNN1A (PMID 16172422)
- TFF1 (PMID 15525692)

The compound results in increased expression of protein:
- BCL2, BIRC5, KLKB1 (PMID 18030663)
- CPD, NOS3 (PMID 21688280)
- IGF1, TFRC (PMID 16002536)
- IGFBP2, IGFBP6 (PMID 15817916)
- AR (PMID 15041469)
- CTNNB1 (PMID 21468052)
- DKK1 (PMID 39922549)
- ENPP2 (PMID 22952646)
- GSR (PMID 20589735)
- INS (PMID 9851674)
- KLK2 (PMID 21036700)
- KLK3 (PMID 15994348)
- NOS1 (PMID 21843929)
- PRL (PMID 15829128)
- RACK1 (PMID 27239218)

The compound results in increased phosphorylation of protein:
- AKT1, PRKAA1 (PMID 21632903)
- MAPK1, MAPK3 (PMID 20442653)
- RPS6, RPS6KB1 (PMID 21036700)
- AR (PMID 28163245)
- PTK2 (PMID 16038899)

The compound results in decreased expression of protein:
- BAX, CASP3, CASP9 (PMID 18030663)
- BCL2 (PMID 10455518)
- CTNNB1 (PMID 39922549)
- IGF2 (PMID 15817916)
- NOS2 (PMID 21843929)
- PTHLH (PMID 17676588)

The compound binds to protein:
- ESR1, ESR2 (PMID 19913605)
- AR (PMID 12970580)
- NR3C2 (PMID 17105867)
- SHBG (PMID 25349334)
- SLC39A9 (PMID 31152826)

The compound results in increased activity of protein:
- AR (PMID 15084347)
- ESR1 (PMID 22562034)
- HSD11B1 (PMID 20410225)
- RAF1 (PMID 20372086)
- SRD5A2 (PMID 39922549)

The compound affects the expression of mRNA:
- CYP24A1, ITPR1, STK17B (PMID 21592394)
- IL6 (PMID 22031502)

The compound results in decreased expression of:
- IRS1, SLC2A4 (PMID 19328476)
- ADIPOQ (PMID 16793964)

The compound results in decreased phosphorylation of protein:
- CDH2, CTNNB1 (PMID 28163245)
- GSK3B (PMID 39922549)

The compound affects the phosphorylation of protein:
- MAPK1, MAPK3 (PMID 28163245)
- EIF4EBP1 (PMID 21036700)

The compound results in decreased secretion of protein:
- FSHB (PMID 16318399)
- IGFBP3 (PMID 16368782)
- LHB (PMID 15572414)

The compound results in increased secretion of protein:
- IL6, TGFB1 (PMID 39922549)
- IGF1 (PMID 16368782)

The compound results in decreased activity of protein:
- ABCG2 (PMID 22581381)
- HSD11B2 (PMID 22273746)

The compound affects the expression of protein:
- AR (PMID 33207735)

The compound deficiency results in decreased expression of mRNA:
- CLDN4 (PMID 21761342)

The compound deficiency results in decreased expression of protein:
- CLDN8 (PMID 21761342)

The compound results in increased expression of protein modified form:
- COL3A1 (PMID 21475673)

The compound affects the expression of:
- INSR (PMID 17162844)

The compound results in increased expression of:
- TFPI (PMID 20442653)

Interactions in context:
- [the compound co-treated with Calcitriol] results in decreased expression of ABCA12 mRNA (PMID 21592394)
- [the compound co-treated with Calcitriol] results in increased expression of ABCC1 mRNA (PMID 21592394)
- [the compound co-treated with Calcitriol] results in increased expression of ABCD3 mRNA (PMID 21592394)
- ESR1 protein promotes the reaction [[Estradiol co-treated with the compound] results in increased expression of ABCG2 mRNA] (PMID 17823853)
- [Estradiol co-treated with the compound] results in increased expression of ABCG2 mRNA (PMID 17823853)
- [Estradiol co-treated with the compound] results in increased expression of ABCG2 protein (PMID 17823853)
- Flutamide inhibits the reaction [[Estradiol co-treated with the compound] results in increased expression of ABCG2 mRNA] (PMID 17823853)
- Flutamide inhibits the reaction [[Estradiol co-treated with the compound] results in increased expression of ABCG2 protein] (PMID 17823853)
- Fulvestrant inhibits the reaction [[Estradiol co-treated with the compound] results in increased expression of ABCG2 mRNA] (PMID 17823853)
- Fulvestrant inhibits the reaction [[Estradiol co-treated with the compound] results in increased expression of ABCG2 protein] (PMID 17823853)
- the compound inhibits the reaction [ABCG2 protein results in increased uptake of estrone sulfate] (PMID 22581381)
- [the compound co-treated with Calcitriol] results in increased expression of ABHD16B mRNA (PMID 21592394)
- [the compound co-treated with Calcitriol] results in increased expression of ABHD3 mRNA (PMID 21592394)
- [the compound co-treated with Calcitriol] results in increased expression of ABL1 mRNA (PMID 21592394)
- [the compound co-treated with Calcitriol] results in increased expression of ABTB1 mRNA (PMID 21592394)
- [the compound co-treated with Calcitriol] results in increased expression of ACBD4 mRNA (PMID 21592394)
- [the compound co-treated with Calcitriol] results in decreased expression of ACBD7 mRNA (PMID 21592394)
- [the compound co-treated with Calcitriol] results in decreased expression of ACKR3 mRNA (PMID 21592394)
- [the compound co-treated with Calcitriol] results in increased expression of ACOT11 mRNA (PMID 21592394)
- [the compound co-treated with Calcitriol] results in increased expression of ACOX2 mRNA (PMID 21592394)
- [the compound co-treated with Calcitriol] results in increased expression of ACOX3 mRNA (PMID 21592394)
- [the compound co-treated with Calcitriol] results in increased expression of ACSL3 mRNA (PMID 21592394)
- [the compound co-treated with Calcitriol] results in increased expression of ACSS3 mRNA (PMID 21592394)
- [the compound co-treated with Calcitriol] results in increased expression of ACTA1 mRNA (PMID 21592394)
- [the compound co-treated with Calcitriol] results in increased expression of ACTA2 mRNA (PMID 21592394)
- [the compound co-treated with Calcitriol] results in increased expression of ACTG2 mRNA (PMID 21592394)
- [the compound co-treated with Calcitriol] results in decreased expression of ADAM2 mRNA (PMID 21592394)
- [the compound co-treated with Calcitriol] results in decreased expression of ADAM22 mRNA (PMID 21592394)
- [the compound co-treated with Calcitriol] results in decreased expression of ADGRB2 mRNA (PMID 21592394)
- [the compound co-treated with Calcitriol] results in decreased expression of ADISSP mRNA (PMID 21592394)
- [the compound co-treated with Calcitriol] results in decreased expression of ADORA1 mRNA (PMID 21592394)
- [the compound co-treated with Calcitriol] results in decreased expression of ADORA2B mRNA (PMID 21592394)
- [the compound co-treated with Calcitriol] results in increased expression of AFF3 mRNA (PMID 21592394)
- [the compound co-treated with Calcitriol] results in decreased expression of AFG2A mRNA (PMID 21592394)
- [the compound co-treated with Calcitriol] results in increased expression of AGR2 mRNA (PMID 21592394)
- [the compound co-treated with Calcitriol] results in increased expression of AHNAK mRNA (PMID 21592394)
- [FSHB protein co-treated with the compound] results in decreased expression of AKAP12 mRNA (PMID 18535249)
- [the compound co-treated with Calcitriol] results in increased expression of AKAP12 mRNA (PMID 21592394)
- [the compound co-treated with Calcitriol] results in increased expression of AKR1C1 mRNA (PMID 21592394)
- AKR1C3 promoter SNP results in increased abundance of the compound (PMID 16263811)
- [AKR1C3 protein results in increased metabolism of Androstenedione] which results in increased chemical synthesis of the compound (PMID 19010312)
- [AKR1C3 protein results in increased reduction of Androstenedione] which results in increased chemical synthesis of the compound (PMID 20036328)
- AKR1D1 gene mutant form inhibits the reaction [AKR1D1 protein results in increased metabolism of the compound] (PMID 21185810, 21185810)
- [AKR1D1 protein co-treated with NADP] results in increased reduction of the compound (PMID 25500266)
- Flutamide inhibits the reaction [the compound inhibits the reaction [Phosphates results in decreased phosphorylation of AKT1 protein]] (PMID 20048160)
- the compound inhibits the reaction [Phosphates results in decreased phosphorylation of AKT1 protein] (PMID 20048160)
- [[IL6 protein co-treated with IL1B protein co-treated with TNF protein] affects the susceptibility to [the compound co-treated with Estradiol co-treated with Progesterone]] which affects the expression of ALB protein (PMID 20621171)
- [[the compound co-treated with Estradiol co-treated with Progesterone] affects the susceptibility to [IL6 protein co-treated with IL1B protein co-treated with TNF protein]] which affects the expression of ALB protein (PMID 20621171)
- [the compound co-treated with Calcitriol] results in increased expression of ALDH1A3 mRNA (PMID 21592394)
- [the compound co-treated with Calcitriol] results in increased expression of ALDH4A1 mRNA (PMID 21592394)
- [the compound co-treated with Calcitriol] results in decreased expression of ALG10B mRNA (PMID 21592394)
- [the compound co-treated with Calcitriol] results in decreased expression of ALKBH2 mRNA (PMID 21592394)
- [the compound co-treated with Calcitriol] results in increased expression of ALOX15B mRNA (PMID 21592394)
- [the compound co-treated with Calcitriol] results in increased expression of ALPK2 mRNA (PMID 21592394)
- [the compound co-treated with Calcitriol] results in increased expression of ALPK3 mRNA (PMID 21592394)
- ALPP protein results in increased chemical synthesis of the compound (PMID 1495895)
- [the compound co-treated with Calcitriol] results in increased expression of ALS2CL mRNA (PMID 21592394)
- [the compound co-treated with Calcitriol] results in increased expression of AMACR mRNA (PMID 21592394)
- [the compound co-treated with Calcitriol] results in increased expression of ANGPT2 mRNA (PMID 21592394)
- [the compound co-treated with Calcitriol] results in increased expression of ANK1 mRNA (PMID 21592394)
- [the compound co-treated with Calcitriol] results in increased expression of ANKH mRNA (PMID 21592394)
- [the compound co-treated with Calcitriol] results in increased expression of ANKRD22 mRNA (PMID 21592394)
- [the compound co-treated with Calcitriol] results in increased expression of ANKRD37 mRNA (PMID 21592394)
- [the compound co-treated with Calcitriol] results in decreased expression of ANLN mRNA (PMID 21592394)
- [the compound co-treated with Calcitriol] results in increased expression of ANO10 mRNA (PMID 21592394)
- [the compound co-treated with Calcitriol] results in decreased expression of ANP32E mRNA (PMID 21592394)
- [the compound co-treated with Calcitriol] results in decreased expression of ANTXR1 mRNA (PMID 21592394)
- [the compound co-treated with Calcitriol] results in increased expression of ANXA2 mRNA (PMID 21592394)
- [the compound co-treated with Calcitriol] results in increased expression of ANXA3 mRNA (PMID 21592394)
- [the compound co-treated with Calcitriol] results in increased expression of APH1B mRNA (PMID 21592394)
- [the compound co-treated with Calcitriol] results in decreased expression of APOBEC3B mRNA (PMID 21592394)
- [the compound co-treated with Calcitriol] results in increased expression of APOF mRNA (PMID 21592394)
- [the compound co-treated with Calcitriol] results in increased expression of APOL1 mRNA (PMID 21592394)
- [the compound co-treated with Calcitriol] results in increased expression of APPBP2 mRNA (PMID 21592394)
- 2-(4-morpholinyl)-8-phenyl-4H-1-benzopyran-4-one inhibits the reaction [methoxyacetic acid promotes the reaction [the compound results in increased activity of AR protein]] (PMID 18486176)
- 4,4'-bisphenol F inhibits the reaction [the compound binds to and results in increased activity of AR protein] (PMID 29392883)
- 4,4'-bisphenol F inhibits the reaction [the compound results in increased activity of AR protein] (PMID 25576683)
- 6-formylindolo(3,2-b)carbazole inhibits the reaction [the compound results in increased expression of AR mRNA] (PMID 31586605)
- AR exon polymorphism affects the susceptibility to the compound (PMID 21444647)
- AR gene polymorphism affects the abundance of the compound (PMID 22107839)
- AR gene polymorphism affects the susceptibility to the compound (PMID 20479013, 21486418, 21995803)
- [AR mutant form co-treated with the compound] affects the expression of TSC1 protein (PMID 21036700)
- [AR mutant form co-treated with the compound] results in increased expression of TSC2 protein (PMID 21036700)
- AR mutant form inhibits the reaction [the compound affects the phosphorylation of EIF4BP1 protein] (PMID 21036700)

Compound: Testosterone (MeSH D013739)
